1-(5'-Phosphoribosyl)-5-formamido-4-imidazolecarboxamide
KEGG compound C04734
Also called: 5'-Phosphoribosyl-5-formamido-4-imidazolecarboxamide; 5-Formamido-1-(5-phosphoribosyl)imidazole-4-carboxamide; 5-Formamido-1-(5-phospho-D-ribosyl)imidazole-4-carboxamide; FAICAR

Properties:
* Formula: C10H15N4O9P
* Exact mass: 366.0577
* Mol weight: 366.22

Reactions:
* IMP + H2O <=> 1-(5'-Phosphoribosyl)-5-formamido-4-imidazolecarboxamide (R01127, EC 3.5.4.10)
* 10-Formyltetrahydrofolate + 1-(5'-Phosphoribosyl)-5-amino-4-imidazolecarboxamide <=> Tetrahydrofolate + 1-(5'-Phosphoribosyl)-5-formamido-4-imidazolecarboxamide (R04560, EC 2.1.2.3)
* Formate + ATP + 1-(5'-Phosphoribosyl)-5-amino-4-imidazolecarboxamide <=> ADP + Orthophosphate + 1-(5'-Phosphoribosyl)-5-formamido-4-imidazolecarboxamide (R06975, EC 6.3.4.23)

Pathways:
* Purine metabolism (map00230)
* Biosynthesis of plant secondary metabolites (map01060)
* Biosynthesis of alkaloids derived from histidine and purine (map01065)
* Metabolic pathways (map01100)
* Biosynthesis of secondary metabolites (map01110)

Modules:
* De novo purine biosynthesis, PRPP + glutamine => IMP (M00048)

Cross-references:
* PubChem: 7305
* PDB-CCD: FAI[PDBj]
* NIKKAJI: J602.393B
